Candidate Homo sapiens genes, from OCR of the figure and alias matching: NLRP3, RAC1, APP, IL1B

Caption: Overview of the P2X7-mediated signaling pathway. P2X7R triggers the activation of P38/ERK/JNK MAPK, leading to the build-up of TNF mRNA in the cytosol, which contributes to neuroinflammation. Moreover, sAPPα, released due to non-amyloid α cleavage of APP, is also impacted by P2X7R, following two distinct pathways, one ADAM-dependent and the other ADAM-independent. ROS can be toxic to neurons both inside and outside the cell, leading to neuronal death and promoting neurodegenerative disease progression. P2X7R mediates NOX-2 activation, resulting in the accumulation of ROS. P2X7R also stimulates the production of NLRP3 inflammatory vesicles and IL-1β secretion, resulting in pro-inflammatory effects outside of the cell
Paper: Role and therapeutic targets of P2X7 receptors in neurodegenerative diseases. Huiyong Zheng, et al. Front Immunol. 2024;15(NA). PMC10869479, F3
Pathway figure: P2X7-mediated signaling pathway
